glycine N-acyltransferase / glycine N-benzoyltransferase
KEGG ortholog K00628
Symbol: GLYAT
EC: 2.3.1.13, 2.3.1.71

[Reactions catalysed]
* Benzoyl-CoA + Glycine <=> CoA + Hippurate (R02452)

[Functional classification]
* KEGG Orthology (KO) > Not Included in Pathway or Brite > Unclassified: metabolism > Enzymes with EC numbers
* Enzymes > 2. Transferases > 2.3  Acyltransferases > 2.3.1  Transferring groups other than aminoacyl groups > 2.3.1.13  glycine N-acyltransferase
* Enzymes > 2. Transferases > 2.3  Acyltransferases > 2.3.1  Transferring groups other than aminoacyl groups > 2.3.1.71  glycine N-benzoyltransferase

[Genes in model organisms]
* Homo sapiens (human): GLYAT
* Mus musculus (house mouse): Glyat, Keg1
* Rattus norvegicus (rat): Glyatl2, Glyat

[Cross-references]
* GO: 0047961 0047962

[References]
* Nandi DL et al. Benzoyl-coenzyme A:glycine N-acyltransferase and phenylacetyl-coenzyme A:glycine N-acyltransferase from bovine liver mitochondria. Purification and characterization. J Biol Chem 254:7230-7 (1979) PMID:457678
